Pathway figure: Metabolomic analysis of serum alpha-tocopherol among men in the Alpha-Tocopherol, Beta-Carotene Cancer Prevention (ATBC) Study
Paper: Metabolomic analysis of serum alpha-tocopherol among men in the Alpha-Tocopherol, Beta-Carotene Cancer Prevention (ATBC) Study. Wayne R. Lawrence, et al. Eur J Clin Nutr. ;76(9):1254-1265. PMC9444878, F1

Caption: Gaussian graphical models of metabolites among associated chemical super-pathways and sub-pathways most related to serum alpha-tocopherol concentration in the study. Metabolites are drawn as hexagons, and the pairs with an absolute value of conditional correlation ≥0.2 are connected by a line. The colors represent the association directions of conditional correlations, with pink indicating positive conditional correlations, and blue indicating negative conditional correlations. Magnitudes of the conditional correlations are represented by line width (i.e., wider lines for stronger correlations). Metabolites with an “●” indicates an inverse association with serum α-tocopherol and “✶” indicates that the association met the Bonferroni correction threshold p<2.79 × 10−5. Enzyme on the pathway between metabolites are indicated by “*”.
